EC 2.7.9.1: pyruvate, phosphate dikinase (BRENDA) (part 7 of 8)

pH optimum:
- 5.8-6.4 (reaction with AMP, phosphoenolpyruvate and diphosphate); Entamoeba histolytica [Saavedra 2005]
- 6 (ATP formation); Entamoeba histolytica [Saavedra-Lira 1998]
- 6.4 (reverse reaction, pyruvate formation); [Clostridium] symbiosum [Reeves 1971, South 1975, Cooper 1974]
- 6.4-6.7 (pyruvate formation); [Clostridium] symbiosum [Milner 1975]
- 6.5 (pyruvate formation); Komagataeibacter xylinus [Benziman 1975, Cooper 1974]
- 6.5-7; Giardia intestinalis [Hrdy 1993]
- 6.5-7 (both directions of reaction); Propionibacterium freudenreichii subsp. shermanii [Cooper 1974]
- 6.5-7.5 (phosphoenolpyruvate formation); Propionibacterium freudenreichii subsp. shermanii [Milner 1975]
- 6.8 (activity assay); Microbispora rosea subsp. aerata [Yoshino 2009]
- 6.8 (pyruvate formation); Propionibacterium freudenreichii subsp. shermanii [Milner 1975]
- 6.8-7 (assay at); [Clostridium] symbiosum [Lim 2007]
- 6.9 (pyruvate formation); Zea mays [Jenkins 1985]
- 7 (reaction with pyruvate, ATP and phosphate); Entamoeba histolytica [Saavedra 2005]
- 7 (the pyruvate-forming reaction is strongly favoured at pH 7.0); Zea mays [Chastain 2011]
- 7-7.8 (phosphoenolpyruvate formation); [Clostridium] symbiosum [Milner 1975]
- 7.1 (pyruvate formation); Acetobacter aceti [Schwitzguebel 1979]
- 7.2 (assay at); Trypanosoma evansi [Rivero 2016]
- 7.2-7.8 (forward reaction, phosphoenolpyruvate formation); [Clostridium] symbiosum [Reeves 1971, Cooper 1974]
- 7.2-8 (forward reaction, phosphoenolpyruvate formation); [Clostridium] symbiosum [South 1975]
- 7.3 (reverse reaction optimum); Trypanosoma cruzi [Gonzalez-Marcano 2016]
- 7.75 (pyrosequencing by utilizing pyruvate phosphate dikinase, expressed onto bacterial magnetic particles, PPDK-BacMPs); Microbispora rosea subsp. aerata [Yoshino 2009]
- 8 (assay at); Microbispora rosea, Oryza sativa Japonica Group, Zea mays [Arakawa 2008, Wang 2015, Chen 2014]
- 8 (assay at, at pH 7.5 and pH 7.0 without ADP and AMP the enzyme activity is 61% and 38% of the activity at pH 8 respectively); Zea mays [Nakamoto 1987]
- 8 (phosphoenolpyruvate formation); Acetobacter aceti [Schwitzguebel 1979]
- 8.2 (phosphoenolpyruvate formation); Komagataeibacter xylinus, Zea mays [Benziman 1975, Cooper 1974, Jenkins 1985]
- 8.3 (assay at); Trypanosoma cruzi [Gonzalez-Marcano 2014]
- 8.3 (phosphoenolpyruvate formation); Arundinaria sp. [Hatch 1975]
- 8.3 (the competency of the enzyme in catalyzing its phosphoenolpyruvate-forming reaction at pH 7.0 is dramatically reduced, having only 6% of the rate at pH 8.3); Zea mays [Chastain 2011]

pH range:
- 5.5-9.5 (pyruvate phosphate dikinase, expressed onto bacterial magnetic particles, PPDK-BacMPs, shows stable enzymatic activity); Microbispora rosea subsp. aerata [Yoshino 2009]
- 7-8.3 (the competency of the enzyme in catalyzing its phosphoenolpyruvate-forming reaction at pH 7.0 is dramatically reduced, having only 6% of the rate at pH 8.3); Zea mays [Chastain 2011]

Temperature optimum:
- 22 °C (assay at); Zea mays [Sugiyama 1973, Nakamoto 1987]
- 25 °C (assay at); [Clostridium] symbiosum, Propionibacterium freudenreichii subsp. shermanii, Trypanosoma cruzi [Reeves 1971, Milner 1975, Lim 2007, Gonzalez-Marcano 2014]
- 28 °C (assay at); Trypanosoma evansi [Rivero 2016]
- 30 °C; Acetobacter aceti [Schwitzguebel 1979]
- 30 °C (assay at); [Clostridium] symbiosum, Komagataeibacter xylinus, Oryza sativa Japonica Group, Zea mays [South 1975, Benziman 1975, Wang 2015, Chen 2014]
- 37 °C (activity assay); Microbispora rosea subsp. aerata [Yoshino 2009]
- 37 °C (pyrosequencing by utilizing pyruvate phosphate dikinase, expressed onto bacterial magnetic particles, PPDK-BacMPs); Microbispora rosea subsp. aerata [Yoshino 2009]

Temperature range:
- cold tolerance of recombinant maize plants estimated, crude leaf extracts placed on ice to measure residual PPDK activities, PPDK extracted from untransformed maize looses 90% of its activity after 20 min, a retained PPDK activity 70% of after 180 min in two transformants corresponds to a cold-tolerance shown for Flaveria brownii plants; Zea mays [Ohta 2006]
- 45 °C (pyruvate phosphate dikinase, expressed onto bacterial magnetic particles, PPDK-BacMPs, shows stable enzymatic activity); Microbispora rosea subsp. aerata [Yoshino 2009]

pI:
- annotation of different isoforms of one of the two cytosolic isoforms of PPDK of maize; Zea mays [Mechin 2007]
- 5.2 (isoelectric focusing (pH range from 4 to 7), cytosolic CyPPDK 2); Zea mays [Mechin 2007]
- 5.3 (isoelectric focusing (pH range from 4 to 7), cytosolic CyPPDK 2); Zea mays [Mechin 2007]
- 5.4 (isoelectric focusing (pH range from 4 to 7), cytosolic CyPPDK 2); Zea mays [Mechin 2007]
- 8.25 (calculated); Trypanosoma brucei [Bringaud 1998]
- 8.9 (calculated); Trypanosoma brucei [Cosenza 2000]

pH stability:
- 6.5-6.7; Propionibacterium freudenreichii subsp. shermanii [Milner 1975]

Thermal stability:
- 10 min 50% loss of activity; Zea mays [Usami 1995]
- 20 min 82-87% loss of activity; Flaveria brownii [Usami 1995]
- 20 min, about 70% loss of activity; Zea mays [Shirahashi 1978]
- 45 min, 0.6 mg protein/ml, 78% loss of activity. 2.4 mg protein/ml, 29% loss of activity. Partial protection against cold inactivation with 10 mM MgCl2, 4 mM phosphoenolpyruvate, 1.52 mM glycerol, 0.48 mM proline, 0.23 mM betain, 0.40 mM sorbitol, 0.73 mM trehalose. Pyruvate has no effect; Atriplex halimus [Salahas 2002]
- 5 min 50% loss of activity; Flaveria bidentis [Usami 1995]
- cold inactivation follows first order kinetics, this inactivation is protected by pyruvate, phosphoenolpyruvate and polyols, e.g. sucrose and glycerol; Zea mays [Shirahashi 1978]
- cold labile, reactivation by several min incubation at 22ºC; Triticum aestivum [Meyer 1978]
- rapid inactivation at 0ºC; Kalanchoe delagoensis [Kluge 1971]
- rapid inactivation, activity is recovered by re-warming to 20-30ºC; Zea mays, Arundinaria sp. [Hatch 1975]
- up to 70% of activity of PPDK retained after incubation of transformed leaf extracts for 180 min on ice, 5fold increased amounts of recombinant enzyme by using a construct with seventeen amino acid substitutions, PPDK extracted from untransformed maize lost 90% of its activity after 20 min, in recombinant plants the photosynthetic rate (CO2 uptake) at 8°C significantly increased by 23%, no obvious effect at higher temperatures; Zea mays [Ohta 2006]
- 10 °C (30 min, about 40% loss of activity); Zea mays [Shirahashi 1978]
- 10 °C (inactive below 10ºC); Entamoeba histolytica [Saavedra-Lira 1998]
- 12 °C (loses activity below at about 12°C by dissociation of the tetramer, considered as one possible cause of the reduction of the photosynthetic rate of maize at low temperatures); Zea mays [Ohta 2004]
- 2 °C (activity in vivo decreases more than 30% when exposed 90 min); Atriplex halimus [Salahas 2002]
- 20-40 °C (stable for at least 30 min); Zea mays [Shirahashi 1978]
- 24 °C (45 min, 0.6 mg protein/ml, 18% loss of activity. 2.4 mg protein/ml, no inhibition); Atriplex halimus [Salahas 2002]
- 4 °C; Zea mays [Ohta 1997]
- 4 °C (dissociates in dimers when subjected to gel filtration at 4ºC or at 22°C but in the presence of EDTA); Flaveria bidentis, Flaveria brownii [Ohta 1997]
- 4 °C (does not dissociate when subjected to gel filtration al 4ºC or 22ºC or in the presence of EDTA); Flaveria brownii [Ohta 1997]
- 50 °C (irreversible denaturation); Zea mays [Shirahashi 1978]

Stability:
- central domain protein Cent-I, 4.3 kcal/mol (delta G) for unfolding at 25°C in buffer at pH 7.0; [Clostridium] symbiosum [Lin 2006]
- does not require thiol compounds to maintain stability during storage or assay; [Clostridium] symbiosum [Reeves 1971]
- freezing and thawing inactivates; [Clostridium] symbiosum [Milner 1975]
- glycerol protects both the day-form and night-form in vitro; Zea mays [Salahas 1990]
- Mg2+ stabilizes the oligomeric structure of the enzyme; Zea mays [Nakamoto 1990]
- sensitive to dilution, particularly at concentrations below 0.3 mg/ml, stable to freezing and thawing; Propionibacterium freudenreichii subsp. shermanii [Milner 1975]
- slowly inactivates when kept at 4ΒΊC; [Clostridium] symbiosum [Michaels 1978]

Storage:
- -20°C, 50% v/v glycerol, optimal storage condition, decay factor is 3 months; Entamoeba histolytica [Saavedra 2005]
- 0ºC, as a precipitate in a 66% saturated solution of (NH4)2SO4; Zea mays, Arundinaria sp. [Hatch 1975]
- 22ºC, Tris-HCl buffer, pH 7.9, 5 mM imidazole, 50 mM NaCl, 2 weeks; Entamoeba histolytica [Saavedra-Lira 1998]
- retains 85% of activity after two weeks at room temperature; Komagataeibacter xylinus [Benziman 1975]

Crystal structure:
- crystals of the FtPPDK-pyruvate-ADP complex are obtained using the sitting drop vapor diffusion method at 21°C; Flaveria trinervia [Minges 2017b]
- crystals sensitive to temperature; Trypanosoma brucei [Cosenza 2000]
- hanging-drop vapour diffusion method, crystal strcuture with and without phosphoenolpyruvate, determined at 2.3 A resolution; Zea mays [Nakanishi 2005]
- method description; [Clostridium] symbiosum, Zea mays [Yoshida 1978, Sugiyama 1973]
- PPDK, mutant R219E/E271R/S262D, hanging drop vapour diffusion method at 30°C, using a protein solution containing 28 mg/ml protein in 20 mM imidazole, pH 6.5, 0.1 mM EDTA, 100 mM KCl, and 1 mM DTT. The reservoir solution contains 50% saturated ammonium sulfate and 0.1 M Na-HEPES, pH 7.0, mixing of equal volumes of protein solution and reservoir solution, structure determination and analysis of two different enzyme conformations at 1.94 A resolution, modeling; [Clostridium] symbiosum [Lim 2007]
- sitting drop technique; Flaveria trinervia [Minges 2017c]
- X-ray crystal structure mentioned, the central domain faces the C-terminal domain and positions the phosphorylated His residue for phosphoryl transfer to pyruvate thereby forming phosphoenolpyruvate and regenerating the unphosphorylated H455, native structure determined by NMR; [Clostridium] symbiosum [Lin 2006]

Cloning:
- 25 kDa C-terminal and 35 kDa N-terminal deletion mutants expressed in Escherichia coli; [Clostridium] symbiosum [Xu 1995]
- 78% of homology with maize enzyme; Flaveria trinervia [Rosche 1990]
- codon-optimized coding regions of PPDK from Flaveria trinervia stripped of the chloroplast transport sequence are cloned into the multiple cloning site of a pET-16b vector (Novagen) containing a His10 tag and coding for a Tobacco Etch Virus protease cleavage site. Escherichia coli BL21 (DE3) cells are transformed with this plasmid; Flaveria trinervia [Minges 2017b]
- Escherichia coli; Streblomastix strix [Slamovits 2006]
- Escherichia coli, strains DH5alpha and BL21-CodonPLUS(DE3)-RIL; Thermoproteus tenax [Tjaden 2006]
- Escherichia coli, three constructs, one construct consisting of the 3'-part of Flaveria brownii (Asteraceae) of cold tolerant PPDK fused to maize PPDK (15th exon), another construct includes a set of point mutations to substitute all of the 17 residues that differ between the 3'-parts of maize and Flaveria brownii PPDK, respectively, the whole genomic sequence of the maize PPDK gene is included as a control, transformation of constructs into maize inbred line A188 by Agrobacterium tumefaciens (strain LBA4404), individual range of variation in the amount of PPDK among regenerated plants, crude leaf extracts of some transformed plants produce a large amount of cold tolerant recombinant enzyme and reveal a greatly improved cold tolerance especially by using the construct altered at 17 amino acid positions; Zea mays [Ohta 2006]
- expressed in a baculovirus system; Giardia intestinalis [Hiltpold 1999]
- expressed in Arabidopsis thaliana, found exclusively in chloroplasts of transgenic Arabidopsis plants; Zea mays [Ishimaru 1997]
- expressed in Escherichia coli; Zea mays, Flaveria brownii, Flaveria bidentis, Trypanosoma brucei, [Clostridium] symbiosum, Trichomonas vaginalis [Usami 1995, Chastain 1996, Bringaud 1998, Chastain 2000, Motti 2007, Burnell 2006, Lin 2006, Slamovits 2006]
- expressed in Nicotiana tabacum; Mesembryanthemum crystallinum [Trejo-Tellez 2010]
- expressed in Oryza sativa subsp. indica cultivar IR64; Zea mays [Zhang 2010]
- expression in Escherichia coli; Flaveria trinervia [Minges 2017c]
- expression of mutant enzyme R219E/E271R/S262D in Escherichia coli strain JM101; [Clostridium] symbiosum [Lim 2007]
- gene C4ppdkZm1, quantitative real-time PCR enzyme expression analysis, recombinant expression of tagged wild-type and mutant enzymes in Escherichia coli strain BL21 (RIL); Zea mays [Chen 2014]
- gene CyppdkZm2, quantitative real-time PCR enzyme expression analysis; Zea mays [Chen 2014]
- gene ppdK, expression analysis; Brucella abortus [Zuniga-Ripa 2014]
- gene PPDK, phylogenetic analysis of the N- and C-terminal sequences of PPDKs from different species, overview; Zea mays, Trypanosoma brucei, Giardia intestinalis [Feng 2014]
- gene ppdk, recombinant expression of His-tagged enzyme in Escherichia coli strain TG-1; Trypanosoma cruzi [Gonzalez-Marcano 2014]
- gene ppdk, Triticum aestivum cv. Zhoumai19 immature embryosare transfected by particle bombardment with chimeric genes containing pepc or ppdk cDNA and the bialaphos resistance gene under the control of the Cauliflower mosaic virus 35S promoter. Three types of transgenic lines containing 1. pepc cDNA (PC lines), 2. ppdk cDNA (PK lines), or 3. both genes (PKC lines) are obtained through callus differentiation, phosphinthricine resistance screening, plantlet regeneration, and molecular detection. Quantitative real-time PCR enzyme expression analysis. Net photosynthetic rates of mutants are increased compared to controls; Zea mays [Zhang 2014]
- gene ppdk2 or ppdk1, recombinant His-tagged enzyme expression in Escherichia coli; Trypanosoma cruzi [Gonzalez-Marcano 2016]
- genomic analysis of the glycolytic/gluconeogenic pathway, optimization of C-terminally His-tagged PPDK expression in Escherichia coli as soluble protein, overview; Brugia malayi [Raverdy 2008]
- heterologous expression in Escherichia coli strain BL21 (DE3); Flaveria pringlei [Minges 2017a]
- high levels of expression in Zea mays by using a double intron cassette and a chimeric cDNA made from Flaveria bidentis and Flaveria brownii with a maximum content of 1 mg/g fresh weight. In leaves of transgenic maize, PPDK molecules produced from the transgene are detected in cold-tolerant homotetramers or in heterotetramers of intermediate cold susceptibility formed with the internal PPDK; Flaveria bidentis [Ohta 2004]
- into the vector pUMP16M13; Microbispora rosea subsp. aerata [Yoshino 2009]
- introduction of a cold-tolerant PPDK cDNA isolated from Flaveria brownii into maize by Agrobacterium-mediated transformation. Higher levels of expression by using a double intron cassette and a chimeric cDNA made from Flaveria bidentis and Flaveria brownii with a maximum content of 1 mg/g fresh weight. In leaves of transgenic maize, PPDK molecules produced from the transgene are detected in cold-tolerant homotetramers or in heterotetramers of intermediate cold susceptibility formed with the internal PPDK; Flaveria brownii [Ohta 2004]
- phylogenetic analysis; Entamoeba histolytica [Stephen 2008]
- quantitative expression analysis of the enzyme during endosperm development, expression profiles, overview; Zea mays [Mechin 2007, Prioul 2008]
- quantitative real-time reverse transcription (RT)-PCR expression analysis during transfer of plants from 25°C to 14°C growth temperature; Zea mays, Miscanthus x giganteus [Wang 2008]
- recombinant expression of soluble His-tagged enzyme in Escherichia coli strain BL21(DE3); Entamoeba histolytica [Saidin 2014]
- single copy gene LmxM11.1000, the LmxPPDK ORF is subcloned into pX63NeoRI, recombinant expression of N-terminally His6-tagged enzyme; Leishmania mexicana [Rodriguez-Contreras 2014]
- the 5' flanking sequence of PPDK is fused to the uidA reporter gene and stably transfected tobacco (Nicotiana benthamiana Domin); Manihot esculenta [Wang 2018]
- the cloned sequence represents about 20% of the complete gene, and shows about 56% homology with enzymes from maize and Bacteroides symbiosus; Entamoeba histolytica [Saavedra Lira 1992]
- to improve the cold stability of the enzyme, a cold-tolerant PPDK cDNA isolated from Flaveria brownii is introduced into maize by Agrobacterium-mediated transformation. Higher levels of expression are ontained by using a double intron cassette and a chimeric cDNA made from Flaveria bidentis and Flaveria brownii with a maximum content of 1 mg/g fresh weight. In leaves of transgenic maize, PPDK molecules produced from the transgene are detected in cold-tolerant homotetramers or in heterotetramers of intermediate cold susceptibility formed with the internal PPDK. A significant improvement in the cold stability of PPDK can be achieved when a suffcient quantity of cold-tolerant subunits is expressed in transgenic maize leaves; Zea mays [Ohta 2004]

Purification:
- isolation of an inactive enzyme form dark-grown leaves; Zea mays [Sugiyama 1977]
- maize PPDK of leaves expressed for inhibitor studies in Escherichia coli with a His-tag and purified on a Ni-affinity column; Zea mays [Motti 2007]
- method that includes metal affinity chromatography; Entamoeba histolytica [Saavedra-Lira 1998]
- method that includes successive chromatography through DE-52, hydroxyapatite, Sephadex G-200 and Blue agarose; Zea mays [Nakamoto 1987]
- native isozymes from leaves, subcellular fractionation; Zea mays [Chen 2014]
- native isozymes from leaves, subcellular fractionation, recombinant tagged wild-type and mutant enzymes from Escherichia coli strain BL21 (RIL) by immobilized metal affinity chromatography; Zea mays [Chen 2014]
- partial; Entamoeba histolytica, Zea mays [Reeves 1968, Chastain 1996]
- partial by a method that includes Sephadex G-25 chromatography; Echinochloa crus-galli [Simon 1996]
- partial, using ammonium sulfate precipitation and chromatography on DEAE-cellulose; Komagataeibacter xylinus [Benziman 1975]
- partial, using ammonium sulfate precipitation and chromatography on DEAE-cellulose and hydroxyapatite; Rhodospirillum rubrum [Ernst 1986]
- partial, using ammonium sulfate precipitation and chromatography on DEAE-cellulose and Sephadex G-200; Propionibacterium freudenreichii subsp. shermanii [Milner 1975]
- partial, using ammonium sulfate precipitation, and chromatography on DEAE-cellulose and Bio-Gel; [Clostridium] symbiosum [Reeves 1971, South 1975, Milner 1975, Goss 1982]
- partial, using Sephadex G-25 and DEAE column chromatography; Triticum aestivum, Hordeum vulgare, Avena sativa, Hordeum murinum [Meyer 1982]
- partial, using Sephadex G-25 column chromatography; Kalanchoe delagoensis, Sedum prealtum [Kluge 1971]
- partial, using Sephadex-G200 and Hypatite C chromatography; Zea mays [Hatch 1975]
- purification of glycosomes from epimastigotes and subcellular fractionation, recombinant His-tagged enzyme from Escherichia coli strain TG-1 by nickel affinity chromatography; Trypanosoma cruzi [Gonzalez-Marcano 2014]
- purification of glycosomes, the enzyme is released from whole trypomastigotes upon addition of digitonin at increasing concentrations; Trypanosoma evansi [Rivero 2016]
- recombinant His-tagged enzyme from Escherichia coli by nickel affinityy chromatography, purification of native glycosomes; Trypanosoma cruzi [Gonzalez-Marcano 2016]
- recombinant His-tagged soluble enzyme from Escherichia coli strain BL21(DE3) by nickel affinity chromatography and ultrafiltration; Entamoeba histolytica [Saidin 2014]
- recombinant maize PPDK used for inactivation/activation assay by the PPDK regulatory protein RP; Zea mays [Burnell 2006]
- recombinant N-terminally His6-tagged enzyme by nickel affinity chromatography; Leishmania mexicana [Rodriguez-Contreras 2014]
- recombinant protein, heat precipitation at 90°C for 20 min, ion exchange chromatography; Thermoproteus tenax [Tjaden 2006]
- recombinant proteins of the central domain (Cent-I) and of the N-terminus (Tem-340, residues 1-340 of the native PPDK); [Clostridium] symbiosum [Lin 2006]
- soluble recombinant His-tagged PPDK from Escherichia coli by nickel affinity chromatography; Brugia malayi [Raverdy 2008]
- two deletion mutants purified by a method that includes DEAE-cellulose and Sephadex G-200 chromatography; [Clostridium] symbiosum [Xu 1995]
- using hydroxyapatite, Sephadex G-200 and DEAE column chromatography; Acetobacter aceti [Schwitzguebel 1979]

References:
[Reeves 1971] Reeves, R.E. Pyruvate,phosphate dikinase from Bacteroides symbiosus (1971), Biochem. J., 125, 531-539.
[Reeves 1968] Reeves, R.E. A new enzyme with the glycolytic function of pyruvate kinase (1968), J. Biol. Chem., 243, 3202-3204.
[Saavedra Lira 1992] Saavedra Lira, E.; Robinson, O.; Perez Montfort, R. Partial nucleotide sequence of the enzyme pyruvate, orthophosphate dikinase of Entamoeba histolytica (1992), Arch. Med. Res., 23, 39-40.
[Hrdy 1993] Hrdy, I.; Mertens, E.; Nohynkova, E. Giardia intestinalis: detection and characterization of a pyruvate phosphate dikinase (1993), Exp. Parasitol., 76, 438-441.
[Nakamoto 1990] Nakamoto, H.; Edwards, G.E. Effect of magnesium, manganese and phosphate on catalysis of pyruvate, orthophosphate dikinase from maize (1990), Plant Physiol. Biochem., 28, 553-559.
[Salahas 1990] Salahas, G.; Manetas, Y.; Gavalas, N.A. Effects of glycerol on in vitro stability and regulatory activation /inactivation of pyruvate, orthophosphate dikinase of Zea mays (1990), Photosynth. Res., 26, 9-17.
[South 1975] South, D.J.; Reeves, R.E. Pyruvate, orthophosphate dikinase from Bacteroides symbiosus (1975), Methods Enzymol., 42C, 187-191.
[Benziman 1975] Benziman, M. Pyruvate, orthophosphate dikinase from Acetobacter xylinum (1975), Methods Enzymol., 42C, 192-199.
[Milner 1975] Milner, Y.; Michaels, G.; Wood, H.G. Pyruvate,phosphate dikinase from Bacteroides symbiosus and Propionibacterium shermanii (1975), Methods Enzymol., 42C, 199-212.
[Hatch 1975] Hatch, M.D.; Slack, C.R. Pyruvate, Pi dikinase from leaves (1975), Methods Enzymol., 42C, 212-219.
[Cooper 1974] Cooper, R.A.; Kornberg, H.L. Phosphoenolpyruvate synthetase and pyruvate, phosphate dikinase (1974), The Enzymes, 3rd Ed. (Boyer,P. D. , Ed. ), 10, 631-649.
[Goss 1982] Goss, N.H.; Wood, H.G. Covalent chemistry of pyruvate, orthophosphate dikinase (1982), Methods Enzymol., 87, 51-66.
[Yoshida 1978] Yoshida, H.; Wood, H.G. Crystalline pyruvate, phosphate dikinase from Bacteroides symbiosus. Modification of essential histidyl residues and bromopyruvate inactivation (1978), J. Biol. Chem., 253, 7650-7655.
[Michaels 1978] Michaels, G.; Milner, Y.; Moskovitz, B.R.; Wood, H.G. Pyruvate, phosphate dikinase. Metal cation requirements and inactivation of the enzyme by sulfhydryl agents (1978), J. Biol. Chem., 253, 7656-7661.
[Sugiyama 1973] Sugiyama, T. Purification, molecular, and catalytic properties of pyruvate phosphate dikinase from the maize leaf (1973), Biochemistry, 12, 2862-2868.
[Kluge 1971] Kluge, M.; Osmond, C.B. Pyruvate Pi dikinase in Crassulacean acid methabolism (1971), Naturwissenschaften, 58(8), 414-415.
[Meyer 1982] Meyer, A.O.; Kelly, G.J.; Latzko, E. Pyruvate orthophosphate dikinase from the immature grains of cereal grasses (1982), Plant Physiol., 69, 7-10.
[Shirahashi 1978] Shirahashi, K.; Hayakawa, S.; Sugiyama, T. Cold lability of pyruvate, orthophosphate dikinase in the maize leaf (1978), Plant Physiol., 62, 826-830.
[Schwitzguebel 1979] Schwitzguebel, J.P.; Ettlinger, L. Pyruvate, orthophosphate dikinase from Acetobacter aceti (1979), Arch. Microbiol., 122, 103-108.
[Jenkins 1985] Jenkins, C.L.D.; Hatch, M.D. Properties and reaction mechanism of C4 leaf pyruvate,Pi dikinase (1985), Arch. Biochem. Biophys., 239, 53-62.
[Sugiyama 1977] Sugiyama, T.; Iwaki, H. Purification and partial characterization of inactive pyruvate orthophosphate dikinase from dark-treated maize leaves (1977), Agric. Biol. Chem., 41, 1239-1244.
[Meyer 1978] Meyer, A.O.; Kelly, G.J.; Latzko, E. Pyruvate orthophosphate dikinase of immature wheat grains (1978), Plant Sci. Lett., 12, 35-40.
[Rosche 1990] Rosche, E.; Westhoff, P. Primary structure of pyruvate, orthophosphate dikinase in the dicotyledonous C4 plant Flaveria trinervia (1990), FEBS Lett., 273, 116-121.
[Ernst 1986] Ernst, S.M.; Budde, R.J.A.; Chollet, R. Partial purification and characterization of pyruvate, orthophosphate dikinase from Rhodospirillum rubrum (1986), J. Bacteriol., 165, 483-488.
[Nakamoto 1987] Nakamoto, H.; Edwards, G.E. Effect of adenine nucleotides on the reaction catalyzed by pyruvate,orthophosphate dikinase in maize (1987), Biochim. Biophys. Acta, 924, 360-368.
[Usami 1995] Usami, S.; Ohta, S.; Komari, T.; Burnell, J.N. Cold stability of pyruvate, orthophosphate dikinase of Flaveria brownii (1995), Plant Mol. Biol., 27, 969-980.
[Xu 1995] Xu, Y.; McGuire, M.; Dunaway-Mariano, D.; Martin, B.M. Separate site catalysis by pyruvate phosphate dikinase as revealed by deletion mutants (1995), Biochemistry, 34, 2195-2202.
[Chastain 1996] Chastain, C.J.; Thompson, B.J.; Chollet, R. Maize recombinant C4-pyruvate, orthophosphate dikinase: expression in Escherichia coli, partial purification, and characterization of the phosphorylatable protein (1996), Photosynth. Res., 49, 83-89.
[Simon 1996] Simon, J.P. Molecular forms and kinetic properties of pyruvate, Pi dikinase from two populations of barnyard grass (Echinochloa crus-galli) from sites of contrasting climates (1996), Aust. J. Plant Physiol., 23, 191-199.
[Ishimaru 1997] Ishimaru, K.; Ichikawa, H.; Matsuoka, M.; Ohsugi, R. Analysis of a C4 maize pyruvate, orthophosphate dikinase expressed in C3 transgenic Arabidopsis plants (1997), Plant Sci., 129, 57-64.
[Ohta 1997] Ohta, S.; Usami, S.; Ueki, J.; Kumashiro, T.; Komari, T.; Burnell, J.N. Identification of the amino acid residues responsible for cold tolerance in Flaveria brownii pyruvate,orthophosphate dikinase (1997), FEBS Lett., 403, 5-9.
[Bringaud 1998] Bringaud, F.; Baltz, D.; Baltz, T. Functional and molecular characterization of a glycosomal PPi-dependent enzyme in trypanosomatids: pyruvate, phosphate dikinase (1998), PROC. NATL. ACAD. SCI. USA, 95, 7963-7968.
[Saavedra-Lira 1998] Saavedra-Lira, E.; Ramirez-Silva, L.; Perez-Montfort, R. Expression and characterization of recombinant pyruvate phosphate dikinase from Entamoeba histolytica (1998), Biochim. Biophys. Acta, 1382, 47-54.
[Hiltpold 1999] Hiltpold, A.; Thomas, R.M.; Kohler, P. Purification and characterization of recombinant pyruvate phosphate dikinase from Giardia (1999), Mol. Biochem. Parasitol., 104, 157-169.
[Chastain 2000] Chastain, C.J.; Botschner, M.; Harrington, G.E.; Thompson, B.J.; Mills, S.E.; Sarath, G.; Chollet, R. Further analysis of maize C(4) pyruvate,orthophosphate dikinase phosphorylation by its bifunctional regulatory protein using selective substitutions of the regulatory Thr-456 and catalytic His-458 residues (2000), Arch. Biochem. Biophys., 375, 165-170.
[Cosenza 2000] Cosenza, L.W.; Bringaud, F.; Baltz, T.; Vellieux, F.M. Crystallization and preliminary crystallographic investigation of glycosomal pyruvate phosphate dikinase from Trypanosoma brucei (2000), Acta Crystallogr. Sect. D, 56, 1688-1690.
[Salahas 2002] Salahas, G.; Cormas, E.; Zervoudakis, G. Cold inactivation of phosphoenolpyruvate carboxylase and pyruvate orthophosphate dikinase from the C4 perennial plant Atriplex halimus (2002), Russ. J. Plant Physiol., 49, 211-215.
[Nakanishi 2005] Nakanishi, T.; Nakatsu, T.; Matsuoka, M.; Sakata, K.; Kato, H. Crystal structures of pyruvate phosphate dikinase from maize revealed an alternative conformation in the swiveling-domain motion (2005), Biochemistry, 44, 1136-1144.
[Saavedra 2005] Saavedra, E.; Encalada, R.; Pineda, E.; Jasso-Chavez, R.; Moreno-Sanchez, R. Glycolysis in Entamoeba histolytica. Biochemical characterization of recombinant glycolytic enzymes and flux control analysis (2005), FEBS J., 272, 1767-1783.
[Ohta 2004] Ohta, S.; Ishida, Y.; Usami, S. Expression of cold-tolerant pyruvate, orthophosphate dikinase cDNA, and heterotetramer formation in transgenic maize plants (2004), Transgenic Res., 13, 475-485.
[Motti 2007] Motti, C.A.; Bourne, D.G.; Burnell, J.N.; Doyle, J.R.; Haines, D.S.; Liptrot, C.H.; Llewellyn, L.E.; Ludke, S.; Muirhead, A.; Tapiolas, D.M. Screening marine fungi for inhibitors of the C4 plant enzyme pyruvate phosphate dikinase: unguinol as a potential novel herbicide candidate (2007), Appl. Environ. Microbiol., 73, 1921-1927.
[Burnell 2006] Burnell, J.N.; Chastain, C.J. Cloning and expression of maize-leaf pyruvate, Pi dikinase regulatory protein gene (2006), Biochem. Biophys. Res. Commun., 345, 675-680.
[Lin 2006] Lin, Y.; Lusin, J.D.; Ye, D.; Dunaway-Mariano, D.; Ames, J.B. Examination of the structure, stability, and catalytic potential in the engineered phosphoryl carrier domain of pyruvate phosphate dikinase (2006), Biochemistry, 45, 1702-1711.
[Slamovits 2006] Slamovits, C.H.; Keeling, P.J. Pyruvate-phosphate dikinase of oxymonads and parabasalia and the evolution of pyrophosphate-dependent glycolysis in anaerobic eukaryotes (2006), Eukaryot. Cell, 5, 148-154.
[Stephen 2008] Stephen, P.; Vijayan, R.; Bhat, A.; Subbarao, N.; Bamezai, R.N. Molecular modeling on pyruvate phosphate dikinase of Entamoeba histolytica and in silico virtual screening for novel inhibitors (2008), J. Comput. Aided Mol. Des., 22, 647-660.
[Ohta 2006] Ohta, S.; Ishida, Y.; Usami, S. High-level expression of cold-tolerant pyruvate, orthophosphate dikinase from a genomic clone with site-directed mutations in transgenic maize (2006), Mol. Breed., 18, 29-38.
[Tjaden 2006] Tjaden, B.; Plagens, A.; Doerr, C.; Siebers, B.; Hensel, R. Phosphoenolpyruvate synthetase and pyruvate, phosphate dikinase of Thermoproteus tenax: key pieces in the puzzle of archaeal carbohydrate metabolism (2006), Mol. Microbiol., 60, 287-298.
[Mechin 2007] Mechin, V.; Thevenot, C.; Le Guilloux, M.; Prioul, J.L.; Damerval, C. Developmental analysis of maize endosperm proteome suggests a pivotal role for pyruvate orthophosphate dikinase (2007), Plant Physiol., 143, 1203-1219.
[Arakawa 2008] Arakawa, H.; Karasawa, K.; Munakata, E.; Obinata, R.; Maeda, M.; Suzuki, S.; Kamahori, M.; Kambara, H. Development of bioluminescent pyrophosphate assay using pyruvate phosphate dikinase and its application to single-nucleotide polymorphism analysis (2008), Anal. Biochem., 379, 86-90.
[Lim 2007] Lim, K.; Read, R.J.; Chen, C.C.; Tempczyk, A.; Wei, M.; Ye, D.; Wu, C.; Dunaway-Mariano, D.; Herzberg, O. Swiveling domain mechanism in pyruvate phosphate dikinase (2007), Biochemistry, 46, 14845-14853.
[Prioul 2008] Prioul, J.L.; Mechin, V.; Damerval, C. Molecular and biochemical mechanisms in maize endosperm development: The role of pyruvate-Pi-dikinase and Opaque-2 in the control of C/N ratio (2008), C. R. Biol., 331, 772-779.
[Raverdy 2008] Raverdy, S.; Foster, J.M.; Roopenian, E.; Carlow, C.K. The Wolbachia endosymbiont of Brugia malayi has an active pyruvate phosphate dikinase (2008), Mol. Biochem. Parasitol., 160, 163-166.
[Wang 2008] Wang, D.; Portis, A.R.; Moose, S.P.; Long, S.P. Cool C4 photosynthesis: pyruvate pi dikinase expression and activity corresponds to the exceptional cold tolerance of carbon assimilation in Miscanthus x giganteus (2008), Plant Physiol., 148, 557-567.
[Yoshino 2009] Yoshino, T.; Nishimura, T.; Mori, T.; Suzuki, S.; Kambara, H.; Takeyama, H.; Matsunaga, T. Nano-sized bacterial magnetic particles displaying pyruvate phosphate dikinase for pyrosequencing (2009), Biotechnol. Bioeng., 103, 130-137.
[Zhang 2010] Zhang, J.; Bandyopadhyay, A.; Sellappan, K.; Wang, G.; Xie, H.; Datta, K.; Datta, S. Characterization of a C4 maize pyruvate orthophosphate dikinase expressed in C3 transgenic rice plants (2010), Afr. J. Biotechnol., 9, 234-242.
[Chastain 2011] Chastain, C.J.; Failing, C.J.; Manandhar, L.; Zimmerman, M.A.; Lakner, M.M.; Nguyen, T.H. Functional evolution of C4 pyruvate, orthophosphate dikinase (2011), J. Exp. Bot., 62, 3083-3091.
[Trejo-Tellez 2010] Trejo-Tellez, L.; Stenzel, R.; Gomez-Merino, F.; Schmitt, J. Transgenic tobacco plants overexpressing pyruvate phosphate dikinase increase exudation of organic acids and decrease accumulation of aluminum in the roots (2010), Plant Soil, 326, 187-198.
[Saidin 2014] Saidin, S.; Yunus, M.H.; Zakaria, N.D.; Razak, K.A.; Huat, L.B.; Othman, N.; Noordin, R. Production of recombinant Entamoeba histolytica pyruvate phosphate dikinase and its application in a lateral flow dipstick test for amoebic liver abscess (2014), BMC Infect. Dis., 14, 182.
[Feng 2014] Feng, X.; Yang, C.; Zheng, W.; Wen, J. Structural and evolutionary characteristics of pyruvate phosphate dikinase in Giardia lamblia and other amitochondriate protozoa (2014), Chin. Med. Sci., 127, 4097-4103.
[Rivero 2016] Rivero, L.A.; Concepcion, J.L.; Quintero-Troconis, E.; Quinones, W.; Michels, P.A.; Acosta, H. Trypanosoma evansi contains two auxiliary enzymes of glycolytic metabolism: phosphoenolpyruvate carboxykinase and pyruvate phosphate dikinase (2016), Exp. Parasitol., 165, 7-15.
[Gonzalez-Marcano 2016] Gonzalez-Marcano, E.; Acosta, H.; Mijares, A.; Concepcion, J.L. Kinetic and molecular characterization of the pyruvate phosphate dikinase from Trypanosoma cruzi (2016), Exp. Parasitol., 165, 81-87.
[Zuniga-Ripa 2014] Zuniga-Ripa, A.; Barbier, T.; Conde-Alvarez, R.; Martinez-Gomez, E.; Palacios-Chaves, L.; Gil-Ramirez, Y.; Grillo, M.J.; Letesson, J.J.; Iriarte, M.; Moriyon, I. Brucella abortus depends on pyruvate phosphate dikinase and malic enzyme but not on Fbp and GlpX fructose-1,6-bisphosphatases for full virulence in laboratory models (2014), J. Bacteriol., 196, 3045-3057.
[Rodriguez-Contreras 2014] Rodriguez-Contreras, D.; Hamilton, N. Gluconeogenesis in Leishmania mexicana: contribution of glycerol kinase, phosphoenolpyruvate carboxykinase, and pyruvate phosphate dikinase (2014), J. Biol. Chem., 289, 32989-33000.
[Gonzalez-Marcano 2014] Gonzalez-Marcano, E.; Mijares, A.; Quinones, W.; Caceres, A.; Concepcion, J.L. Post-translational modification of the pyruvate phosphate dikinase from Trypanosoma cruzi (2014), Parasitol. Int., 63, 80-86.
[Wang 2015] Wang, Z.M.; Li, H.X.; Liu, X.F.; He, Y.; Zeng, H.L. Reduction of pyruvate orthophosphate dikinase activity is associated with high temperature-induced chalkiness in rice grains (2015), Plant Physiol. Biochem., 89, 76-84.
[Chen 2014] Chen, Y.B.; Lu, T.C.; Wang, H.X.; Shen, J.; Bu, T.T.; Chao, Q.; Gao, Z.F.; Zhu, X.G.; Wang, Y.F.; Wang, B.C. Posttranslational modification of maize chloroplast pyruvate orthophosphate dikinase reveals the precise regulatory mechanism of its enzymatic activity (2014), Plant Physiol., 165, 534-549.
[Zhang 2014] Zhang, H.; Xu, W.; Wang, H.; Hu, L.; Li, Y.; Qi, X.; Zhang, L.; Li, C.; Hua, X. Pyramiding expression of maize genes encoding phosphoenolpyruvate carboxylase (PEPC) and pyruvate orthophosphate dikinase (PPDK) synergistically improve the photosynthetic characteristics of transgenic wheat (2014), Protoplasma, 251, 1163-1173.
[Wang 2018] Wang, H.; Liu, C.; Ma, P.; Lu, C.; Li, K.; Wang, W. Functional characterization of cytosolic pyruvate phosphate dikinase gene (MecyPPDK) and promoter (mecyPPDKP) of cassava in response to abiotic stress in transgenic tobacco (2018), Crop Sci., 58, 2002-2009 .
[Minges 2017a] Minges, A.; Groth, G. Small-molecule inhibition of pyruvate phosphate dikinase targeting the nucleotide binding site (2017), PLoS ONE, 12, e0181139 .
[Minges 2017b] Minges, A.; Hoeppner, A.; Groth, G. Trapped intermediate state of plant pyruvate phosphate dikinase indicates substeps in catalytic swiveling domain mechanism (2017), Protein Sci., 26, 1667-1673 .
[Minges 2017c] Minges, A.; Ciupka, D.; Winkler, C.; Hoeppner, A.; Gohlke, H.; Groth, G. Structural intermediates and directionality of the swiveling motion of pyruvate phosphate dikinase (2017), Sci. Rep., 7, 45389 .